MNXR130792: reaction in the MetaNetX namespace

Reaction: Benzyloxycarbonyl-Val-Leu-Arg (MNXM167249) + coumarin 120 (MNXM16857) = Benzyloxycarbonyl-Val-Leu-Arg-7-Amino-4-methylcoumarin (MNXM167250) + H2O (WATER)
Not balanced or not checked.
EC numbers: 3.4.22

The same reaction in each source database:
- SABIO-RK 11783: H2O + Benzyloxycarbonyl-Val-Leu-Arg-7-Amino-4-methylcoumarin = NH2Mec + Benzyloxycarbonyl-Val-Leu-Arg
